Cysteamine
Oryctolagus cuniculus, Comparative Toxicogenomics Database, MeSH D003543

Interactions in context:
- FMO2 protein results in increased metabolism of Cysteamine (PMID 6439199)
